Regulog: UreR - Pseudomonadaceae
Species: Pseudomonadaceae
Database: RegPrecise 3
Regulator family: GntR/Others
Regulator type: Transcription factor
Genomes: Pseudomonas putida KT2440 (2 genes); Pseudomonas aeruginosa PAO1 (2 genes); Pseudomonas fluorescens Pf-5 (2 genes); Pseudomonas syringae pv. tomato str. DC3000 (5 genes); Pseudomonas entomophila L48 (2 genes); Pseudomonas mendocina ymp (6 genes)
Most common sites: ACTGGTCAGACCGGT, ACCGGTAAGACCACA, ACCGGTAATACCACA, ACTGGACATACCGGT, ACTGGTCTGACCAGT, ACTGGACTGACTGGC

Regulated gene orthologs, most conserved first:
- ureR (Transcriptional regulator, GntR family): 6 of 6 genomes (PP2254, PA0120, PFL_5348, PSPTO5244, PSEEN1848, Pmen_0307)
- dctA (C4-dicarboxylate transport protein): 4 of 6 genomes (PP2255, PA0119, PFL_5347, PSEEN1849)
- ureA (Amino acid ABC transporter, periplasmic amino acid-binding protein): 2 of 6 genomes (PSPTO5245, Pmen_0306)
- ureB (Amino acid ABC transporter, permease protein): 2 of 6 genomes (PSPTO5246, Pmen_0305)
- ureC (Amino acid ABC transporter, permease protein): 2 of 6 genomes (PSPTO5247, Pmen_0304)
- ureD (Amino acid ABC transporter, ATP-binding protein): 2 of 6 genomes (PSPTO5248, Pmen_0303)
- ureH (Ureidoglycolate hydrolase (EC 3.5.3.19)): 1 of 6 genomes (Pmen_0302)
